# S-adenosyl-L-methionine:salicylate 1-O-methyltransferase
KEGG reaction R10448

Equation:
S-Adenosyl-L-methionine + Salicylate <=> S-Adenosyl-L-homocysteine + Methyl salicylate

Compounds:
  S-Adenosyl-L-methionine (C00019, C15H22N6O5S)
  S-Adenosyl-L-homocysteine (C00021, C14H20N6O5S)
  Salicylate (C00805, C7H6O3)
  Methyl salicylate (C12305, C8H8O3)

Substrate-product pairs:
  S-Adenosyl-L-methionine / S-Adenosyl-L-homocysteine (RC00003)
  Salicylate / Methyl salicylate (RC00460)

Enzymes:
  salicylate 1-O-methyltransferase (EC 2.1.1.274)

Cross-references:
  RHEA: 36098
